MNXR158286: Long-Chain-Fatty-Acid Coenzyme A Ligase

Reaction: diphosphate (MNXM11) + H(+) (MNXM1) + AMP (MNXM728294) + (13Z)-octadecenoyl-CoA(4-) (MNXM744513) = 7Z-octadecenoic acid (MNXM24151) + ATP (MNXM3) + CoA (MNXM727276)
Mass and charge balanced.

The same reaction in each source database:
- BiGG HMR_0271 (Long-Chain-Fatty-Acid Coenzyme A Ligase): AMP C10H12N5O7P + Diphosphate + 13Z-Octadecenoyl Coenzyme A = ATP C10H12N5O13P3 + Coenzyme A + 7Z-Octadecenoic Acid
- VMH HMR_0271: ATP + Coenzyme A + 7Z-octadecenoic acid => AMP + Diphosphate + 13Z-Octadecenoyl Coenzyme A
